Relations of Homo sapiens KCTD19 in Comparative Toxicogenomics Database, through Pathway Commons

KCTD19 is affected by all-trans-retinoic acid [PMID 23724009]; aristolochic acid A [PMID 33212167]; benzo[a]pyrene [PMID 27901495]; crocidolite asbestos [PMID 29523930]; entinostat [PMID 27188386]; sunitinib [PMID 31533062].